(GalNAc)1 (GlcNAc)4 (Man)3
KEGG glycan G05309

Properties:
- Mass: 1520.4
- Composition: (GalNAc)1 (GlcNAc)4 (Man)3

Cross-references:
- CCSD
- GlyTouCan: G35429JB
- JCGGDB: JCGG-STR011565
